Equation: 11-hydroxysugiol + reduced [NADPH--hemoprotein reductase] + O2 = 11,20-dihydroxysugiol + oxidized [NADPH--hemoprotein reductase] + H2O + H(+)
Left side:
- 11-hydroxysugiol: CHEBI:138962; formula C20H28O3, charge 0; SMILES CC(C)c1cc2c(c(O)c1O)[C@@]1(C)CCCC(C)(C)[C@@H]1CC2=O
- reduced [NADPH--hemoprotein reductase]: GENERIC:11964; reactive part FMNH2 (CHEBI:57618)
- O2 [dioxygen]: CHEBI:15379; formula O2, charge 0; SMILES O=O
Right side:
- 11,20-dihydroxysugiol: CHEBI:138963; formula C20H28O4, charge 0; SMILES CC(C)c1cc2c(c(O)c1O)[C@@]1(CO)CCCC(C)(C)[C@@H]1CC2=O
- oxidized [NADPH--hemoprotein reductase]: GENERIC:11965; reactive part FMN (CHEBI:58210)
- H2O [water]: CHEBI:15377; formula H2O, charge 0; SMILES O
- H(+) [hydron]: CHEBI:15378; formula H, charge 1; SMILES [H+]
Reaction SMILES (left to right): [H][C@@]12CC(=O)C3=C(C(O)=C(O)C(C(C)C)=C3)[C@@]1(C)CCCC2(C)C.CC1=C(C)C=C2C(=C1)NC1=C(NC(=O)NC1=O)N2C[C@H](O)[C@H](O)[C@H](O)COP(=O)([O-])[O-].O=O>>[H][C@@]12CC(=O)C3=C(C(O)=C(O)C(C(C)C)=C3)[C@@]1(CO)CCCC2(C)C.CC1=C(C)C=C2C(=C1)/N=C1/C(=O)[N-]C(=O)N=C1N2C[C@H](O)[C@H](O)[C@H](O)COP(=O)([O-])[O-].[H]O[H].[H+]
Status: approved, chemically balanced.

Enzymes curated in Swiss-Prot (1 proteins, 1 organisms):
- Salvia miltiorrhiza (Chinese sage): CYP76AK1 (A0A125QZE2; physiological direction left-to-right; experimental; PMID:26682704)

Literature: PMID:26682704

Enzyme classification: EC 1.14.14.67, 11-hydroxysugiol 20-monooxygenase
Cross-references: MetaCyc RXN-18903; KEGG R11979
Rhea entry RHEA:55464.
